Category: cervical cancer
Organism: Homo sapiens
Source: DisGeNet, disease

Members (28):
1. APOBEC3B, BIRC5, CASP8, CCND1, CLPTM1L, CTNNB1, EGFR, ERCC1, FGFR3, HES1, HLA-DPB1, JAK2, MTHFR, MTOR, MYC, NOTCH1, NOTCH2, PIAS3, POU4F1, RARB, STAT3, STK11, TERT, TP63, VEGFA, WNT2, WNT5A, YY1